L-Arginino-succinic acid = L-Arginine + Fumaric acid ( Alanine,Aspartic acid and Asparagine metabolism )
Source: INOH, through Pathway Commons. Organism: Homo sapiens.
The pairs below are inferred automatically from reactions and complexes. Any citations are for those, not for the pair itself. Where INOH names a whole class, such as kinases, every member is listed, tested or not.

Binary relations derived from the pathway's reactions:
- Each of L-Arginino-succinic acid, Fumaric acid, L-arginine is consumed under control of ASL.
- L-Arginino-succinic acid is used to produce Fumaric acid, L-arginine.
- Each of Fumaric acid, L-arginine is used to produce L-Arginino-succinic acid.
- ASL controls production of Fumaric acid, L-Arginino-succinic acid, L-arginine.
- Fumaric acid reacts with L-arginine.

Genes (1): ASL
Small molecules (3): Fumaric acid; L-Arginino-succinic acid; L-arginine